MNXR132598: leukocyte elastase

Reaction: N-Boc-L-alanine + nitrophenol = N-tert-Butoxycarbonyl-L-alanine p-nitrophenyl ester + H2O
Not balanced or not checked.
EC numbers: 3.4.21.37 (leukocyte elastase)

The same reaction in each source database:
- SABIO-RK 14070: H2O + N-tert-Butoxycarbonyl-L-alanine p-nitrophenyl ester = N-tert-Butoxycarbonyl-L-alanine + Nitrophenol
